Relations of Homo sapiens GLA in Comparative Toxicogenomics Database, through Pathway Commons
Pathway Commons computed the links between genes from records about chemicals. Many just mean that two genes share a chemical or a treatment in the cited papers.

GLA has its expression controlled by NOG [PMID 27188386].
GLA is affected by 2,3,7,8-tetrachlorodibenzodioxine [PMID 20106945, 21496263, 21632981]; 2,3-dimethoxynaphthalene-1,4-dione [PMID 17547211]; Arsenic Trioxide [PMID 17547211]; CGP 52608 [PMID 28238834]; Copper [PMID 20971185]; Lactic Acid [PMID 30851411]; Mercury [PMID 17547211]; N-nitrosodimethylamine [PMID 17547211]; O-methyleugenol [PMID 32234424]; Resveratrol [PMID 19167446]; Silver [PMID 26014281]; aflatoxin B1 [PMID 20106945]; all-trans-retinoic acid [PMID 33167477]; antimony(0) [PMID 17547211]; benzo[a]pyrene [PMID 19770486, 20106945, 20713471, 21632981, 22228805, 22316170 and 3 more]; beta-naphthoflavone [PMID 19737606]; bisphenol A [PMID 21786754, 30903817]; bortezomib [PMID 20977926]; calcitriol [PMID 21592394]; carbamazepine [PMID 25979313]; cobalt dichloride [PMID 19320972]; copper(II) chloride [PMID 17211630]; copper(II) sulfate [PMID 19549813]; coumestrol [PMID 19167446]; cyclosporin A [PMID 20106945, 25562108, 27989131].
GLA is affected by cyfluthrin [PMID 31330490]; dicrotophos [PMID 28302478]; dioxygen [PMID 35883890]; dipotassium bis[mu-tartrato(4-)]diantimonate(2-) trihydrate [PMID 17547211]; dorsomorphin [PMID 27188386]; doxorubicin [PMID 29803840]; elesclomol [PMID 18723479]; formaldehyde [PMID 23649840]; hydralazine [PMID 17183730]; ivermectin [PMID 32959892]; nickel dichloride [PMID 17547211]; ozone [PMID 23033980]; paracetamol [PMID 21420995, 26690555, 29246445]; perfluorooctanoic acid [PMID 36326898]; phenobarbital [PMID 19159669]; phenylmercury acetate [PMID 26272509, 27188386]; piroxicam [PMID 21858171]; quercetin [PMID 21632981]; sodium arsenite [PMID 28595984, 34032870]; sulforaphane [PMID 31838189]; sunitinib [PMID 31533062]; testosterone [PMID 21592394]; thapsigargin [PMID 29453283]; tunicamycin [PMID 22378314]; valproic acid [PMID 17183730, 17292431, 23179753, 25979313, 29154799].
GLA is affected by zoledronic acid [PMID 28871336].
GLA is in a complex with RORA.